# Ptgdr2
Organism: Mus musculus
Protein name: Prostaglandin D2 receptor 2

Ligands in cell-cell communication lists:
- Ptgs2 (Prostaglandin G/H synthase 2): listed by Baccin 2020, Cain 2020, NicheNet v1, OmniPath ligrecextra, Skelly 2018; stimulation; other ligand; curators' verdict: not expressed; PMID 11208866
- Agt (Angiotensinogen): listed by NicheNet v1; predicted
- Anxa1 (Annexin A1): listed by NicheNet v1; predicted
- Apln (Apelin): listed by NicheNet v1; predicted
- App (Amyloid-beta precursor protein): listed by NicheNet v1; predicted
- C3 (Complement C3): listed by NicheNet v1; predicted
- Ccl19 (C-C motif chemokine 19): listed by NicheNet v1; predicted
- Ccl20 (C-C motif chemokine 20): listed by NicheNet v1; predicted
- Ccl21a (C-C motif chemokine 21a): listed by NicheNet v1; predicted
- Ccl25 (C-C motif chemokine 25): listed by NicheNet v1; predicted
- Ccl28 (C-C motif chemokine 28): listed by NicheNet v1; predicted
- Ccl5 (C-C motif chemokine 5): listed by NicheNet v1; predicted
- Cort (Cortistatin): listed by NicheNet v1; predicted
- Cxcl1 (Growth-regulated alpha protein): listed by NicheNet v1; predicted
- Cxcl10 (C-X-C motif chemokine 10): listed by NicheNet v1; predicted
- Cxcl11 (C-X-C motif chemokine 11): listed by NicheNet v1; predicted
- Cxcl12 (Stromal cell-derived factor 1): listed by NicheNet v1; predicted
- Cxcl13 (C-X-C motif chemokine 13): listed by NicheNet v1; predicted
- Cxcl16 (C-X-C motif chemokine 16): listed by NicheNet v1; predicted
- Cxcl2 (C-X-C motif chemokine 2): listed by NicheNet v1; predicted
- Cxcl5 (C-X-C motif chemokine 5): listed by NicheNet v1; predicted
- Cxcl9 (C-X-C motif chemokine 9): listed by NicheNet v1; predicted
- Gal (Galanin peptides): listed by NicheNet v1; predicted
- Gm13306: listed by NicheNet v1; predicted
- Hc: listed by NicheNet v1; predicted
- Hebp1 (Heme-binding protein 1): listed by NicheNet v1; predicted
- Insl5 (Insulin-like peptide INSL5): listed by NicheNet v1; predicted
- Kng1 (Kininogen-1): listed by NicheNet v1; predicted
- Nms (Neuromedin-S): listed by NicheNet v1; predicted
- Nmu (Neuromedin-U): listed by NicheNet v1; predicted
- Npb (Neuropeptide B): listed by NicheNet v1; predicted
- Npw: listed by NicheNet v1; predicted
- Npy (Pro-neuropeptide Y): listed by NicheNet v1; predicted
- PGD2 (made or released through Akr1c14+Akr1c20+Akr1cl+Chrng): listed by CellChatDB v2; Prostaglandin signalling; non-protein signaling
- PGD2 (made or released through Ptgds): listed by CellChatDB v2; Prostaglandin signalling; non-protein signaling; PMID 34949672, 21508345
- Pdyn (Proenkephalin-B): listed by NicheNet v1; predicted
- Penk (Proenkephalin-A): listed by NicheNet v1; predicted
- Pf4 (Platelet factor 4): listed by NicheNet v1; predicted
- Pmch (Pro-MCH): listed by NicheNet v1; predicted
- Pnoc (Prepronociceptin): listed by NicheNet v1; predicted
- Pomc (Pro-opiomelanocortin): listed by NicheNet v1; predicted
- Ppbp: listed by NicheNet v1; predicted
- Ppy (Pancreatic polypeptide prohormone): listed by NicheNet v1; predicted
- Prostaglandin D2: listed by MEBOCOST; metabolite receptor; PMID 29604141
- Prostaglandin J2: listed by MEBOCOST; metabolite receptor
- Pyy (Peptide YY): listed by NicheNet v1; predicted
- Rln3 (Relaxin-3): listed by NicheNet v1; predicted
- Saa1 (Serum amyloid A-1 protein): listed by NicheNet v1; predicted
- Sst (Somatostatin): listed by NicheNet v1; predicted